visnagin
Helicoverpa armigera, Comparative Toxicogenomics Database, MeSH C044999

Visnagin results in increased activity of protein:
- ACHE (PMID 30765054)

Effects on cell and tissue processes:
- [visnagin results in increased positive regulation of hydrolase activity] which results in increased carboxylic ester hydrolase activity, in Intestines (PMID 30765054)
- [visnagin results in increased positive regulation of hydrolase activity] which results in increased carboxylic ester hydrolase activity, in Fat Body (PMID 30765054)
- [visnagin results in increased positive regulation of transferase activity] which results in increased glutathione transferase activity, in Intestines (PMID 30765054)
- [visnagin results in increased positive regulation of transferase activity] which results in increased glutathione transferase activity, in Fat Body (PMID 30765054)
- [visnagin results in increased positive regulation of oxidoreductase activity] which results in increased oxidoreductase activity, acting on paired donors, with incorporation or reduction of molecular oxygen, reduced flavin or flavoprotein as one donor, and incorporation of one atom of oxygen, in Intestines (PMID 30765054)
- [visnagin results in increased positive regulation of oxidoreductase activity] which results in increased oxidoreductase activity, acting on paired donors, with incorporation or reduction of molecular oxygen, reduced flavin or flavoprotein as one donor, and incorporation of one atom of oxygen, in Fat Body (PMID 30765054)
- visnagin results in increased positive regulation of hydrolase activity, in Intestines (PMID 30765054)
- visnagin results in increased positive regulation of hydrolase activity, in Fat Body (PMID 30765054)
- visnagin results in increased positive regulation of oxidoreductase activity, in Intestines (PMID 30765054)
- visnagin results in increased positive regulation of oxidoreductase activity, in Fat Body (PMID 30765054)
- visnagin results in increased positive regulation of transferase activity, in Intestines (PMID 30765054)
- visnagin results in increased positive regulation of transferase activity, in Fat Body (PMID 30765054)
- visnagin results in decreased response to insecticide, in Body Regions (PMID 30765054)
- [visnagin results in decreased response to insecticide] which results in decreased susceptibility to Methomyl, in Body Regions (PMID 30765054)
